MNXR116266: RXN-10.c

Reaction: diphosphate (MNXM11) + H(+) (MNXM1) + canavaninosuccinate (MNXM726623) + AMP (MNXM728294) = L-aspartate (MNXM1364497) + ATP (MNXM3) + O-Ureidohomoserine (MNXM727540)
Mass and charge balanced.
Compounds:
- diphosphate (MNXM11; chebi:33019), HO7P2, charge -3, SMILES [H]OP(=O)([O-])OP(=O)([O-])[O-]
- H(+) (MNXM1; mnx:PROTON), H, charge 1, SMILES [H+]
- canavaninosuccinate (MNXM726623; metacycM:CANAVANINOSUCCINATE), C9H15N4O7, charge -1, SMILES [NH2+]=C(NOCC[C@H]([NH3+])C(=O)[O-])NC(CC(=O)[O-])C(=O)[O-]
- AMP (MNXM728294; chebi:456215), C10H12N5O7P, charge -2, SMILES NC1=NC=NC2=C1N=CN2[C@@H]1O[C@H](COP(=O)([O-])[O-])[C@@H](O)[C@H]1O
- L-aspartate (MNXM1364497; chebi:29991), C4H6NO4, charge -1, SMILES [NH3+][C@@H](CC(=O)[O-])C(=O)[O-]
- ATP (MNXM3; chebi:30616), C10H12N5O13P3, charge -4, SMILES NC1=NC=NC2=C1N=CN2[C@@H]1O[C@H](COP(=O)([O-])OP(=O)([O-])OP(=O)([O-])[O-])[C@@H](O)[C@H]1O
- O-Ureidohomoserine (MNXM727540; chebi:167981), C5H11N3O4, charge 0, SMILES NC(=O)NOCC[C@H](N)C(=O)O
EC numbers: 6.3.4.5 (argininosuccinate synthase)

The same reaction in each source database:
- MetaCyc RXN-10: O-ureido-L-homoserine + L-aspartate + ATP => H+ + canavaninosuccinate + AMP + diphosphate
- ModelSEED rxn20795 (RXN-10.c): ATP + L-Aspartate + O-ureidohomoserine = PPi + AMP + 2 H+ + canavaninosuccinate
- ModelSEED rxn20796 (RXN-10.d): ATP + L-Aspartate + O-ureidohomoserine = PPi + AMP + 2 H+ + canavaninosuccinate
